IscR regulon
Sulfitobacter sp. EE-36, RegPrecise 3

Biological process: Iron-sulfur cluster biogenesis; Iron homeostasis
Effector: Iron-sulfur cluster redox state; Iron ion, (Fe2+)
Regulator family: Rrf2
Regulator locus tag: EE36_14302
Regulog: IscR - Rhodobacterales
Regulator type: Transcription factor
Regulation mode: repressor (activator)
Size: 35 genes in 12 operons
Method: comparative genomics reconstruction; positions are relative to the first gene's start codon

Regulated operons:
- EE36_10454. Site: CTTGATTGTTTTTATCAGC at -82 (score 4.3). Genes: EE36_10454: Ferrichrome-iron receptor.
- Mlr1156-exbB-exbD1-exbD2-tonB. Site: GTTGATTGTTAAAGTCAGG at -167 (score 4.4). Genes: Mlr1156 (EE36_12993): Mlr1156 protein; exbB (EE36_12998): Ferric siderophore transport system, biopolymer transport protein ExbB; exbD1 (EE36_13003): Ferric siderophore transport system, periplasmic binding protein ExbD; exbD2 (EE36_13008): Ferric siderophore transport system, periplasmic binding protein ExbD; tonB (EE36_13013): Ferric siderophore transport system, periplasmic binding protein TonB.
- hmuR. Site: GTTGACACTTTTAGTCGGT at -256 (score 4.3). Genes: hmuR (EE36_01535): TonB-dependent hemin , ferrichrome receptor.
- fhuA2-EE36_01775-mxcB2. Sites: TCTTACTTTATTTATAGGG at -251 (score 3.8); CCTTACTATTTCAGTTTGA at -72 (score 3.7); TCCGACTAAAACAGTAAGG at -30 (score 4.9). Genes: fhuA2 (EE36_01780): Ferrichrome-iron receptor; EE36_01775: AmpG permease; mxcB2 (EE36_01770): Siderophore-interacting protein.
- araX. Site: TCCGAGTAAATTTGTCAGA at -113 (score 5.2). Genes: araX (EE36_08018): Iron-regulated transcriptional regulator, AraC family.
- fhuA-fhuD-fhuB-fhuC. Site: ACTGAGTTAAATACTCGGA at -44 (score 4.6). Genes: fhuA (EE36_08023): Ferric hydroxamate outer membrane receptor FhuA; fhuD (EE36_08028): Ferric hydroxamate ABC transporter (TC 3.A.1.14.3), periplasmic substrate binding protein FhuD; fhuB (EE36_08033): Ferric hydroxamate ABC transporter (TC 3.A.1.14.3), permease component FhuB; fhuC (EE36_08038): Ferric hydroxamate ABC transporter (TC 3.A.1.14.3), ATP-binding protein FhuC.
- fbpC. Site: CCCGAGCGAATTGATCGGA at -32 (score 4.1). Genes: fbpC (EE36_16412): Ferric iron ABC transporter, ATP-binding protein.
- fbpB. Site: TCCGACTGAATTAGTCGAA at -28 (score 5.1). Genes: fbpB (EE36_05618): Ferric iron ABC transporter, permease protein.
- irpA-hmuX-COG3488-COG3489-COG3490. Site: TCTTACTAAAATTGTCGGG at -140 (score 4.8). Genes: irpA (EE36_02713): Iron-regulated protein A precursor; hmuX (EE36_02708): hypothetical porin; COG3488 (EE36_02703): Probable thiol oxidoreductase with 2 cytochrome c heme-binding sites; COG3489 (EE36_02698): Predicted periplasmic lipoprotein; COG3490 (EE36_02693): Uncharacterised conserved protein UCP028101.
- hemP-EE36_10459. Sites: TCCGACTAAAACTGTCGGA at -274 (score 5); CCCTATAATTTCAATCAGG at -247 (score 4.1). Genes: hemP (EE36_10464): Hemin uptake protein HemP; EE36_10459: hypothetical protein.
- iscR-iscS-sufB-EE36_14317-Jann_2361-sufC-sufD-RSP_0433-EE36_14342-sufS. Site: GTTGACGAATTCGCTAGGG at -136 (score 3.6). Genes: iscR (EE36_14302): Iron-sulfur cluster regulator IscR, Rrf2 family; iscS (EE36_14307): Cysteine desulfurase (EC 2.8.1.7); sufB (EE36_14312): Iron-sulfur cluster assembly protein SufB; EE36_14317: hypothetical protein; Jann_2361 (EE36_14322): ExoV domain protein; sufC (EE36_14327): Iron-sulfur cluster assembly ATPase protein SufC; sufD (EE36_14332): Iron-sulfur cluster assembly protein SufD; RSP_0433 (EE36_14337): hypothetical protein; EE36_14342: hypothetical protein; sufS (EE36_14347): Cysteine desulfurase (EC 2.8.1.7), SufS subfamily.
- fbpA. Sites: TCCTATTAATTCACTCAAG at -91 (score 4.4); TCTTACTGTTTTTATAGGT at -42 (score 3.7). Genes: fbpA (EE36_05613): Ferric iron ABC transporter, iron-binding protein.
